XB-ART-56985:The Tudor-domain protein TDRD7, mutated in congenital cataract, controls the heat shock protein HSPB1 (HSP27) and lens fiber cell morphology.PMID:32420594
Organism: Xenopus tropicalis
Type: Gene Ontology causal activity model
Gene products: hspb1, tdrd7

Activities in causal order:
1. mRNA binding, enabled by tdrd7 [sequence orthology: PMID 32420594]
   input: hspb1 [PMID 32420594]
   occurs in: cytoplasm [PMID 32420594]
   is causally upstream of or within step 2 (lens fiber cell development) [morpholino experiment: PMID 32420594]
2. lens fiber cell development
   part of: lens development in camera-type eye [PMID 32420594]